HTR3E (Homo sapiens): relations recorded in Comparative Toxicogenomics Database
This database curates links between chemicals and genes. Its gene-to-gene pairs are inferred by rule, often only because both genes are linked to the same chemical, so the cited papers may not show a direct effect.

HTR3E has its state changed by CXCL8 [PMID 25435355, 28238931]; HSPA1A [PMID 25435355, 31730894].
HTR3E is affected by 17beta-estradiol [PMID 31614463]; Aflatoxin B2 alpha [PMID 30157460]; CGP 52608 [PMID 28238834]; Resveratrol [PMID 23557933]; benzo[a]pyrene [PMID 25435355, 27901495]; rotenone [PMID 29955902].
HTR3E is in a complex with RORA.